Regulator: TERF1 (telomeric repeat binding factor 1)
Species: Homo sapiens
Database: CollecTRI2
Regulator class: DNA-binding transcription factor
Content: signed links from curated resources and from text mining of abstracts (ExTRI2); counts in brackets are statements of an increase or a decrease

Activated targets (10):
- CSNK2A2 (casein kinase 2 alpha 2): ExTRI2; PMID 11038365
- GH1 (growth hormone 1): ExTRI2; PMID 4201417
- NEK2 (NIMA related kinase 2): ExTRI2; PMID 24091727
- POMC (proopiomelanocortin): ExTRI2; PMID 4284776, 4337213
- PRL (prolactin): ExTRI2; PMID 416208, 4201417
- RAD50 (RAD50 double strand break repair protein): ExTRI2; PMID 12007281
- SMC1A (structural maintenance of chromosomes 1A): ExTRI2; PMID 37034215
- TINF2 (TERF1 interacting nuclear factor 2): ExTRI2; PMID 11494028
- TNKS (tankyrase): ExTRI2; PMID 10523501, 19096204, 11494028, 17561506
- TP53 (tumor protein p53): ExTRI2; PMID 27364911

Repressed targets (10):
- ABL1 (ABL proto-oncogene 1, non-receptor tyrosine kinase): ExTRI2; PMID 20000596
- ATG5 (autophagy related 5): ExTRI2; PMID 36714586
- BLM (BLM RecQ like helicase): ExTRI2; PMID 15229185
- CCL2 (C-C motif chemokine ligand 2): ExTRI2; PMID 26658719
- HK1 (hexokinase 1): ExTRI2; PMID 37892195
- PIN1 (peptidylprolyl cis/trans isomerase, NIMA-interacting 1): ExTRI2; PMID 36706868
- SLX4 (SLX4 structure-specific endonuclease subunit): ExTRI2; PMID 25990736
- TEP1 (telomerase associated protein 1): ExTRI2; PMID 11494028
- TERC (telomerase RNA component): ExTRI2; PMID 11494028
- TERT (telomerase reverse transcriptase): ExTRI2; PMID 11494028

Targets with no sign in the literature, given a positive sign by the database's default rules (3):
- FGL1 (fibrinogen like 1): ExTRI2; PMID 36039056
- CDK1 (cyclin dependent kinase 1): ExTRI2; PMID 34362492
- STIM1 (stromal interaction molecule 1): ExTRI2; PMID 26110528
